# ZNF510
Organism: Homo sapiens
Identifier: Q9Y2H8
Protein name: Zinc finger protein 510

Regulation collected from pathway and interaction resources:
1. Transcription factors without a cited paper, each regulates transcription of ZNF510: STAT1 [KEGG, PAZAR, DoRothEA confidence A]
2. Binding partners, no direction known: SMAD1 [HPRD, SPIKE; PMID 15231748]

Intercellular roles and location: intracellular